NOXRED1 (Homo sapiens): relations recorded in Comparative Toxicogenomics Database

NOXRED1 is affected by folic acid [PMID 21867686]; hydroquinone O-beta-D-glucopyranoside [PMID 17103032]; iron dichloride [PMID 35984750]; perfluorooctane-1-sulfonic acid [PMID 25812627]; perfluorooctanoic acid [PMID 25812627]; sodium arsenite [PMID 34032870].